A lipid-related gene of Mus musculus (LIPID MAPS Proteome Database).

Function: Minor apolipoprotein mainly associated with HDL and to a lesser extent with VLDL. May also be associated with chylomicrons. Important determinant of plasma triglyceride (TG) levels by both being a potent stimulator of apo-CII lipoprotein lipase (LPL) TG hydrolysis and a inhibitor of the hepatic VLDL-TG production rate (without affecting the VLDL-apoB production rate). Activates poorly lecithin:cholesterol acyltransferase (LCAT) and does not enhance efflux of cholesterol from macrophages (By similarity). {ECO:0000250}.
Induction: Induced in early phase of liver regeneration.
Ptm: Phosphorylation sites are present in the extracellular medium. {ECO:0000250}.
Similarity: Belongs to the apolipoprotein A1/A4/E family. {ECO:0000305}.
Subcellular Location: Secreted {ECO:0000269 PubMed:11577099}.
Subunit: Interacts with GPIHBP1. {ECO:0000250}.
Tissue Specificity: Liver. {ECO:0000269 PubMed:11577099, ECO:0000269 PubMed:11588264}.
KEGG pathways: PPAR signaling pathway
Reactome pathways: Chylomicron-mediated lipid transport; PPARA activates gene expression
GO function: heparin binding (IEA); lipoprotein lipase activator activity (IEA); phosphatidylcholine binding (IEA)
GO process: acylglycerol homeostasis (IMP); cholesterol homeostasis (IEA); lipid transport (IEA); lipoprotein metabolic process (IEA); organ regeneration (IEA); positive regulation of fatty acid biosynthetic process (IEA); positive regulation of lipoprotein lipase activity (IEA); positive regulation of triglyceride catabolic process (IEA); positive regulation of very-low-density lipoprotein particle remodeling (IEA); response to hormone (IEA); tissue regeneration (IEA); triglyceride catabolic process (IEA); triglyceride homeostasis (IEA); triglyceride metabolic process (IMP); triglyceride-rich lipoprotein particle remodeling (IMP)
GO component: chylomicron (IEA); high-density lipoprotein particle (IEA); very-low-density lipoprotein particle (IEA)
Domains: Apolipoprotein A/E

Together, these records describe Apoa5, apolipoprotein A-V (Mus musculus).